CAPSL (Homo sapiens): relations recorded in Comparative Toxicogenomics Database

CAPSL is affected by S-(1,2-dichlorovinyl)-L-cysteine [PMID 35811015]; acetylsalicylic acid [PMID 11906190]; aflatoxin B1 [PMID 27153756, 30157460]; benzo[a]pyrene [PMID 27901495]; bisphenol A [PMID 31601247, 33376534]; lipopolysaccharide [PMID 35811015]; phenobarbital [PMID 19084549]; potassium chromate [PMID 22714537]; valproic acid [PMID 24383497, 29154799].